Reaction: 1-18:2(9Z,12Z)-2-lysophosphatidylcholine (MNXM1091653) + (4Z,7Z,10Z,13Z,16Z,19Z)-docosahexaenoate (MNXM7161) = Phosphatidylcholine(18:2(9Z,12Z)/22:6(4Z,7Z,10Z,13Z,16Z,19Z)) (MNXM1093791) + H2O (WATER)
Not balanced or not checked.

The same reaction in each source database:
- BiGG: H+ + Cervonic acid, C22:6 n-3 + 1-18:2(9Z,12Z)-2-lysophosphatidylcholine = H2O H2O + Phosphatidylcholine(18:2(9Z,12Z)/22:6(4Z,7Z,10Z,13Z,16Z,19Z))

Names: Phospholipase A2 (18:2(9Z,12Z)/22:6(4Z,7Z,10Z,13Z,16Z,19Z)) (phosphatidylcholine)

Source identifiers: BiGG PLA2PC_LNA_DHA_c
MetaNetX MNXR160886
